TSR1 (SGD:S000002218)
GO-CAM causal activity model. Organism: Saccharomyces cerevisiae S288C.

Annotated activities:
- TSR1 acts in maturation of SSU-rRNA from tricistronic rRNA transcript (SSU-rRNA, 5.8S rRNA, LSU-rRNA) [PMID 12089522]
- TSR1 acts in endonucleolytic cleavage to generate mature 3'-end of SSU-rRNA from (SSU-rRNA, 5.8S rRNA, LSU-rRNA) [PMID 11565749]
- TSR1 has ribonucleoprotein complex binding [PMID 15167894]
Other statements:
- TSR1 (located in cytoplasm) [PMID 15167894]
- TSR1 (located in nucleolus) [PMID 11565749]
- TSR1 (located in nucleus) [PMID 22842922]
- TSR1 (part of 90S preribosome) [PMID 12150911]